Reaction: cis-C38oyl-ACP (MNXM11010) + Malonyl-acyl-carrierprotein- (MNXM731940) + NADPH (MNXM738702) = CO2 (MNXM13) + NADP(+) (MNXM5) + ACP (MNXM740696) + cis-19-cis-37-C38oyl-ACP (MNXM8425) + H2O (WATER)
Not balanced or not checked.

The same reaction in each source database:
- ModelSEED: NADPH + H+ + Malonyl-acyl-carrierprotein- + cis-C38oyl-ACP = H2O + NADP + CO2 + ACP + cis-19-cis-37-C38oyl-ACP

Names: Cis-double-bond-2-for-methoxy-meroacid-1; CDB2MMER1

Source identifiers: ModelSEED rxn13437
MetaNetX MNXR137481
